# ArgR regulon

Organism: Mannheimia succiniciproducens MBEL55E
Source: RegPrecise 3
Regulator type: Transcription factor
Regulation mode: repressor (activator)
Size: 10 genes in 6 operons
Method: comparative genomics reconstruction; positions are relative to the first gene's start codon

Regulated operons:
- artP-artI-artQ-artM. Site: ATTGCATAATTATGCAAA at -68 (score 5.4). Genes: artP (MS0219): Arginine ABC transporter, ATP-binding protein; artI (MS0220): Arginine ABC transporter, substrate-binding protein ArtI; artQ (MS0221): Arginine ABC transporter, permease protein 1; artM (MS0222): Arginine ABC transporter, permease protein 2.
- argC. Sites: TTTAAATAATTATGCAGA at -74 (score 4.9); ATAGCATAATTAATCATT at -53 (score 5.1). Genes: argC (MS0235): N-acetyl-gamma-glutamyl-phosphate reductase (EC 1.2.1.38).
- argE. Sites: AATGATTAATTATGCTAT at -65 (score 4.8); TCTGCATAATTATTTAAA at -44 (score 4.8). Genes: argE (MS0233): Acetylornithine deacetylase (EC 3.5.1.16).
- argR-yfcH. Site: TTTGAATTTTTATGCAAA at -50 (score 5.2). Genes: argR (MS1267): Arginine metabolism transcriptional regulator ArgR; yfcH (MS1268): Conserved hypothetical protein.
- argA. Sites: AATGAATATAAATTCAAA at -52 (score 5.1); AGTGAATAATTATATAAA at -31 (score 4.6). Genes: argA (MS0754): N-acetylglutamate synthase (EC 2.3.1.1).
- argD. Site: TTTGACTAATTATTCAAT at -72 (score 5.2). Genes: argD (MS0782): Acetylornithine aminotransferase (EC 2.6.1.11).

Biological process: Arginine biosynthesis
Effector: Arginine
Regulator family: ArgR
Regulator locus tag: MS1267
Regulog: ArgR - Pasteurellales
